Pathway figure: Curcumin and PKC signaling pathway in colon cancer
Paper: Polyphenol Compounds and PKC Signaling. Joydip Das, et al. Biochim Biophys Acta. ;1860(10):2107-2121. PMC4961512, Fig.8
Automatic matches of the figure's words to Homo sapiens gene names (unchecked): EGFR, EGR1, UGT1A1

Caption: Curcumin and PKC signaling pathway in colon cancer. Curcumin suppresses the activity of PKC subsequently affecting MAPK and C-jun. The down-stream effects of PKC include inhibition of UGT, ERK pathway and EGFR affecting the transcription factors and regulators AP-1, NF-kB and ERG-1. UGT, UDP-glucuronosyltransferase; ERK, Extracellular signal-regulated kinase; EGFR, Epidermal growth factor receptor; MAPK, Mitogen activated protein kinase; AP-1, Activated protein-1; EGR, Early growth response.
